MNXR170315: reaction in the MetaNetX namespace

Reaction: an adenosine in tRNA (MNXM1090000) + formaldehyde (MNXM1364673) + CO2 (MNXM13) + succinate (MNXM25) = an N(1)-methyladenosine in tRNA (MNXM1090454) + 2-oxoglutarate (MNXM1368744) + O2 (MNXM735438)
Not balanced or not checked.
Compounds:
- an adenosine in tRNA (MNXM1090000; rheaG:10242)
- formaldehyde (MNXM1364673; chebi:16842), CH2O, charge 0, SMILES [H]C([H])=O
- CO2 (MNXM13; chebi:16526), CO2, charge 0, SMILES O=C=O
- succinate (MNXM25; chebi:30031), C4H4O4, charge -2, SMILES O=C([O-])CCC(=O)[O-]
- an N(1)-methyladenosine in tRNA (MNXM1090454; rheaG:12312)
- 2-oxoglutarate (MNXM1368744; chebi:16810), C5H4O5, charge -2, SMILES O=C([O-])CCC(=O)C(=O)[O-]
- O2 (MNXM735438; chebi:15379), O2, charge 0, SMILES O=O

The same reaction in each source database:
- Rhea 54576: an N(1)-methyladenosine in tRNA + 2-oxoglutarate + O2 = an adenosine in tRNA + formaldehyde + succinate + CO2
